Olfr1056 (MGI:MGI:3030890)
Organism: Mus musculus
Type: Gene Ontology causal activity model

Annotated activities:
- Or8k23 acts causally upstream of or within G protein-coupled receptor signaling pathway [PMID 14611657]
- Or8k23 acts causally upstream of or within sensory perception of smell [PMID 14611657]
- Or8k23 has olfactory receptor activity [PMID 14611657]
Other statements:
- Or8k23 (located in membrane) [PMID 14611657]